Ceramide phosphoinositol (d20:0)
================================

SwissLipids class SLM:000509162.
Synonyms: inositol C20 phosphodihydroceramide(1-)
Parent class: Ceramide phosphoinositol
Formula: C27H52NO11PR
SMILES: CCCCCCCCCCCCCCCCC[C@@H](O)[C@H](COP([O-])(=O)O[C@H]1[C@H](O)[C@@H](O)[C@H](O)[C@@H](O)[C@H]1O)NC([*])=O
ChEBI: CHEBI:72460
Lipid structures in the class: 21